Compound: Harmine
KEGG compound C06538

Properties
- Formula: C13H12N2O
- Exact mass: 212.0950
- Mol weight: 212.25

Reactions
- Harmaline <=> Harmine (R08485, EC 1.3.-.-)

Pathways
- Indole alkaloid biosynthesis (map00901)
- Biosynthesis of alkaloids derived from shikimate pathway (map01063)

Classification
- Phytochemical compounds > Alkaloids > Alkaloids derived from tryptophan and anthranilic acid > Indole alkaloids

Cross-references
- CAS: 442-51-3
- PubChem: 8768
- ChEBI: 28121
- KNApSAcK: C00001737
- PDB-CCD: HRM[PDBj]
- J-GLOBAL: J11.378F
